# ERCC5
Type: protein
Organism: Homo sapiens
Identifier: P28715
Protein name: DNA excision repair protein ERCC-5

Curated causal relations that act on it:
RAD23B (Lysine-specific demethylase RAD23B) up-regulates the activity of ERCC5 by binding.
  Evidence (PMID 24086043): GG-NER is initiated by the GG-NER specific factor XPC-RAD23B, in some cases with the help of UV-DDB (UV-damaged DNA-binding protein). TC-NER is initiated by RNA polymerase stalled at a lesion with the help of TC-NER specific factors CSA, CSB, and XAB2. Both pathways require the core NER factors to complete the excision process The core NER dual incision reaction has been reconstituted in vitro with purified factors using XPC-RAD23B, TFIIH, XPA, RPA, XPG, and ERCC1-XPF (Aboussekhra et al. 1995; Mu et al. 1995; Araujo et al. 2000). The core NER dual incision reaction has been reconstituted in vitro with purified factors using XPC-RAD23B, TFIIH, XPA, RPA, XPG, and ERCC1-XPF (Aboussekhra et al. 1995; Mu et al. 1995; Araujo et al. 2000). Functional studies revealed that XPC-RAD23B is the initial damage recognition factor in this system, as the presence of XPC-RAD23B is required for assembly of the other core NER factors and progression through the NER pathway both in vitro and in vivo